Cystamine
Brugia malayi, Comparative Toxicogenomics Database, MeSH D003538

Cystamine results in decreased activity of protein:
- GCLC (PMID 12659765)
